Data on one enzyme class from the literature (BRENDA) (part 1 of 3)
Reaction: ATP + L-alanine + tRNAAla = AMP + diphosphate + L-alanyl-tRNAAla

Reaction and mechanism:
- ATP + L-alanine + tRNAAla = AMP + diphosphate + L-alanyl-tRNAAla (kinetic mechanism, AlaRS belongs to the class II of aminoacyl-tRNA ligases due to the position of aminoacylation on the 3'-terminal tRNA ribose, and the topology and tRNAbinding orientation of the active-site protein fold, class II synthetases are rate-limited by a step prior to aminoacyl transfer, the distinct mechanistic signatures of class I versus class II tRNA synthetases ensure rapid turnover of aminoacyl-tRNAs during protein synthesis); Escherichia coli [Zhang 2006]

Natural substrates and products:
- analysis of the deacylation activities of the wild type and five different Escherichia coli AlaRS editing site substitution mutants using the free-standing Pyrococcus horikoshii AlaX editing domain complexed with serine as a model and both Ser-tRNAAla and Ala-tRNAAla as substrates, overview; Escherichia coli [Pasman 2011]
- ATP + alanine + tRNAAla -> ? (key role in protein biosynthesis); Bos taurus, Bombyx mori [Walker 1983, Dignam 1984]
- ATP + L-alanine + tRNAAla -> AMP + diphosphate + L-alanyl-tRNAAla; Escherichia coli, Thermus thermophilus, Thermus thermophilus HB8 / ATCC 27634 / DSM 579, Saccharomyces cerevisiae, Giardia intestinalis, Dictyostelium discoideum, Drosophila melanogaster, Archaeoglobus fulgidus, Pyrococcus horikoshii, Pyrococcus horikoshii OT-3, Homo sapiens, Bizionia argentinensis, Bizionia argentinensis JUB59 [Sood 1999, Barends 2000, Pleiss 2000, Stepanov 2003, Wrobel 1999, Chihade 2000, Fukunaga 2007, Zhang 2006, Huang 2006, Ishijima 2006, Goetz 2011, Dignam 2011, Smal 2013, Banerjee 2014, Banerjee 2015]

Substrates and products:
- alanine dependent ATP-diphosphate exchange: alanine + ATP + enzyme /alanine-AMP-enzyme + diphosphate; Thermus thermophilus, Thermus thermophilus HB8 / ATCC 27634 / DSM 579, Escherichia coli, Sus scrofa [Lechler 1997, Filley 1993, Webster 1961, Putney 1981]
- aminoacylates 9-base pair RNA duplexes whose sequences are based on the acceptor stems of either E. coli or human alanine tRNAs; Escherichia coli, Homo sapiens [Shiba 1995]
- enzyme contains a second active site which prevents mistranslation (mistaking Ser or Gly for Ala) and which is specially designed for hydrolytic editing; Escherichia coli [Beebe 2008]
- recombinant mutant human appended C-terminal domain (C-Ala) shows strong binding to DNA cellulose, but not to cellulose alone; Homo sapiens [Sun 2016]
- synthesis of alanyl hydroxamate with high concentrations of hydroxylamine; Sus scrofa [Webster 1961]
- ATP + glycine + tRNAAla -> AMP + diphosphate + glycyl-tRNAAla; Escherichia coli [Guo 2009]
- ATP + L-alanine + dual specific tRNAPhe -> AMP + diphosphate + L-alanyl-tRNAPhe (effects of deoxynucleotide substitutions in the tRNAPhe substrate on the enzyme activity, overview); Escherichia coli [Pleiss 2000]
- ATP + L-alanine + dual specific tRNAPhe(17) -> AMP + diphosphate + L-alanyl-tRNAPhe(17) (site-specific modification leads to deoxynucleotide substituted yeast tRNA substrate, the backbone is interrupted on the 3'-side of nucleotide 17); Escherichia coli [Pleiss 2000]
- ATP + L-alanine + dual specific tRNAPhe(38) -> AMP + diphosphate + L-alanyl-tRNAPhe(38) (site-specific modification leads to deoxynucleotide substituted yeast tRNA substrate, the backbone is interrupted on the 3'-side of nucleotide 38); Escherichia coli [Pleiss 2000]
- ATP + L-alanine + dual specific tRNAPhe(57) -> AMP + diphosphate + L-alanyl-tRNAPhe(57) (site-specific modification leads to deoxynucleotide substituted yeast tRNA substrate, the backbone is interrupted on the 3'-side of nucleotide 57); Escherichia coli [Pleiss 2000]
- ATP + L-alanine + liver tRNA -> ?; Bombyx mori [Dignam 1984]
- ATP + L-alanine + tmRNA -> AMP + diphosphate + L-alanyl-tmRNA (recombinant transfer messenger RNA substrate from Thermus thermophilus expressed in Escherichia coli); Thermus thermophilus, Thermus thermophilus HB8 / ATCC 27634 / DSM 579 [Stepanov 2003]
- ATP + L-alanine + tmRNA -> AMP + diphosphate + L-alanyl-tmRNA (transfer messenger RNA, 75fold reduced activity compared to cognate tRNAAla); Escherichia coli [Barends 2000]
- ATP + L-alanine + tRNA -> ?; Escherichia coli [Filley 1993]
- ATP + L-alanine + tRNAAla -> AMP + diphosphate + L-alanyl-tRNAAla; Saccharomyces cerevisiae, Saccharomyces cerevisiae alphaS288C, Bos taurus, Bombyx mori, Thermus thermophilus, Thermus thermophilus HB8 / ATCC 27634 / DSM 579, Escherichia coli, Escherichia coli overproducing, Homo sapiens, Rattus norvegicus, Streptococcus pneumoniae [Bhanot 1974, Walker 1983, Dignam 1984, Lechler 1997, Schimmel 1990, Sood 1996, Shiba 1995, Filley 1993, Wu 1994, Holley 1959, Hilderman 1977, Putney 1981, Kern 1981, Chen 1984, Nishio 1984, Chong 2008, De Pascale 2008, Guo 2009]
- ATP + L-alanine + tRNAAla -> AMP + diphosphate + L-alanyl-tRNAAla (2-step reaction); Escherichia coli [Barends 2000]
- ATP + L-alanine + tRNAAla -> AMP + diphosphate + L-alanyl-tRNAAla (AlaRS hydrolyzes mischarged tRNA by the catalytic zinc ion in the editing domain, modeling, overview); Pyrococcus horikoshii, Pyrococcus horikoshii OT-3 [Ishijima 2006]
- ATP + L-alanine + tRNAAla -> AMP + diphosphate + L-alanyl-tRNAAla (a two-step reaction, class II synthetases are rate-limited by a step prior to aminoacyl transfer); Escherichia coli [Zhang 2006]
- ATP + L-alanine + tRNAAla -> AMP + diphosphate + L-alanyl-tRNAAla (marked specificity for ATP. ADP, GTP, ITP, CTP and UTP are inactive); Sus scrofa [Webster 1961]
- ATP + L-alanine + tRNAAla -> AMP + diphosphate + L-alanyl-tRNAAla (the aminoacylation reaction takes place in two steps catalyzed by the same active site: the synthesis of an aminoacyladenylate as an activated intermediate from the amino acid and ATP and the transfer of the aminoacyl moiety to the 3'-terminus of the cognate tRNA to yield the aminoacyl-tRNA, the synthetic active site of AlaRS misrecognizes noncognate glycine and serine as well as recognizing the cognate alanine and produces GlytRNAAla and Ser-tRNAAla, the editing domain hydrolyzes the incorrect products GlytRNAAla and Ser-tRNAAla and thus contributes to accurate aminoacylation, three tRNA isoacceptors, tRNAAla1, tRNA and tRNAAla3); Archaeoglobus fulgidus [Fukunaga 2007]
- ATP + L-alanine + tRNAAla -> AMP + diphosphate + L-alanyl-tRNAAla (wild-type and mutant Escherichia coli tRNAAla substrates, enzyme interacts with 2'-hydroxyls in the acceptor stem of the tRNA substrate); Escherichia coli [Pleiss 2000]
- ATP + L-alanine + tRNAPhe(17) -> ?; Escherichia coli [Pleiss 2000]
- ATP + L-alanine + tRNAPhe(38) -> ?; Escherichia coli [Pleiss 2000]
- ATP + L-alanine + tRNAPhe(57) -> ?; Escherichia coli [Pleiss 2000]
- ATP + L-alanine + tRNAPyl -> AMP + diphosphate + L-alanyl-tRNAPyl; Escherichia coli [Gundllapalli 2008]
- ATP + L-serine + tRNAAla -> AMP + diphosphate + L-seryl-tRNAAla; Escherichia coli [Guo 2009]
- ATP + lipid II L-alanine + tRNAAla -> ?; Streptococcus pneumoniae [De Pascale 2008]
- ATP + lipid II L-serine + tRNAAla -> ?; Streptococcus pneumoniae [De Pascale 2008]

Cofactors:
- ATP; Escherichia coli, Thermus thermophilus, Saccharomyces cerevisiae, Giardia intestinalis, Dictyostelium discoideum, Drosophila melanogaster, Archaeoglobus fulgidus, Pyrococcus horikoshii, Homo sapiens, Bizionia argentinensis [Sood 1999, Barends 2000, Pleiss 2000, Stepanov 2003, Wrobel 1999, Chihade 2000, Fukunaga 2007, Zhang 2006, Huang 2006, Ishijima 2006, Pasman 2011, Goetz 2011, Dignam 2011, Smal 2013, Banerjee 2014, Banerjee 2015]

Metals and ions:
- Co2+ (or Mg2+ required); Sus scrofa [Webster 1961]
- KCl (optimum concentration: 50-100 mM); Bombyx mori [Nishio 1984]
- Mg2+; Archaeoglobus fulgidus, Escherichia coli, Saccharomyces cerevisiae, Pyrococcus horikoshii [Fukunaga 2007, Zhang 2006, Huang 2006, Ishijima 2006]
- Mg2+ (6-16 mM); Bombyx mori [Nishio 1984]
- Mg2+ (optimum: 5-10 mM); Bombyx mori [Dignam 1984]
- Mg2+ (or Co2+ required); Sus scrofa [Webster 1961]
- Mg2+ (required); Escherichia coli [Barends 2000, Pleiss 2000, Pasman 2011, Banerjee 2015]
- Zinc (thightly bound); Escherichia coli [Wu 1994]
- Zn2+ (active site bound by His9, His13, His120, and Cys116, involved in the catalytic reaction); Pyrococcus horikoshii [Ishijima 2006]
- Zn2+ (potential role of the coordinated zinc in editing substrate specificity); Escherichia coli [Pasman 2011]
- Zn2+ (removal of Zn2+ leads to over 50% reduced activity, required for conformational stability and flexibility important for the enzymes activity); Escherichia coli [Sood 1999]

Activators (+):
- elongation factor Tu has no stimulating effect on the enzyme with both substrates: tRNAAla and Ala-tmRNA, but it protects both acylated RNAs against hydrolysis of the alanyl ester bond; Escherichia coli [Barends 2000]
- elongation factor Tu protects acylated tRNAAla against hydrolysis of the alanyl ester bond; Thermus thermophilus [Stepanov 2003]
- the class II enzyme does not show tight product binding and formation of ternary complexes with EF-Tu, it is not activated by EF-Tu; Escherichia coli [Zhang 2006]
- 2,6-dichlorophenol-indophenol (enhances activity); Sus scrofa [Webster 1961]
- Activator macromolecule (260000-350000 MW, decreases Km values for ATP and Ala); Rattus norvegicus [Hilderman 1977]
- spermine (stimulates only at low Mg2+ concentrations); Bombyx mori [Dignam 1984]

Inhibitors (-):
- 2-mercaptoethanol; Sus scrofa [Webster 1961]
- 2-mercaptoethylamine; Sus scrofa [Webster 1961]
- 5'-O-[N-(L-alanyl)-sulfamoyl]adenosine; Escherichia coli [Dignam 2011]
- 5'-O-[N-(L-glycinyl)sulfamoyl]-adenosine; Escherichia coli [Dignam 2011]
- 5,5'-dithiobis(2-nitrobenzoate); Escherichia coli [Wu 1994]
- 5,5'-dithiobis(2-nitrobenzoate) (reversed by DTT); Escherichia coli [Chen 1984]
- elongation factor Tu (strongly inhibits the aminoacylation of tmRNA, deviation from the mechanism of aminoacyl ester bond protection upon formation of the canonical ternary complx between the elongation gactor Tu, nucleotide cofactor and aminoacyl-tRNA); Thermus thermophilus [Stepanov 2003]
- guanidine hydrochloride (at 0.8 M guanidine hydrochloride, the enzyme forms a molten globule like intermediate, which is enzymatically inactive); Escherichia coli [Banerjee 2014]
- L-cysteine; Sus scrofa [Webster 1961]
- L-glutathione; Sus scrofa [Webster 1961]
- monobromobimane; Escherichia coli [Wu 1994]
- NEM; Escherichia coli [Chen 1984]
- p-Hydroxymercuriphenylsulfonic acid; Escherichia coli [Wu 1994]
- p-Substituted mercuribenzoate; Sus scrofa [Webster 1961]
- sulfhydryl group containing substances; Sus scrofa [Webster 1961]
- Urea (denaturation at 3.3 M, the Zn2+-depleted enzyme is much more sensitive to denaturation by urea than the native enzyme); Escherichia coli [Sood 1999]

Ki:
- 0.0000002 mM for 5'-O-[N-(L-alanyl)-sulfamoyl]adenosine (in 20 mM Tris-HCl (pH 8.0), at 30°C); Escherichia coli [Dignam 2011]
- 0.000004 mM for 5'-O-[N-(L-glycinyl)sulfamoyl]-adenosine (in 20 mM Tris-HCl (pH 8.0), at 30°C); Escherichia coli [Dignam 2011]

KM:
- kinetics; Thermus thermophilus [Stepanov 2003]
- kinetics, ternary complex formation; Escherichia coli [Barends 2000]
- steady-state kinetic parameters for deacylation of aa-tRNAAla at 37°C and pH 7.5; Escherichia coli [Pasman 2011]
- thermodynamics of wild-type and mutant enzymes; Escherichia coli [Banerjee 2015]
- thermodynamics, pre-steady-state and single turnover kinetics, steady-state and transient kinetic analyses, recombinant His-tagged enzyme; Escherichia coli [Zhang 2006]
- 0.000104 mM for tRNAAla; Saccharomyces cerevisiae [Bhanot 1974]
- 0.00028 mM for tRNAAla; Saccharomyces cerevisiae [Kern 1981]
- 0.00063 mM for liver tRNA (Bombyx mori tRNA); Bombyx mori [Dignam 1984]
- 0.0011 mM for tRNAAla (wild-type and mutant substrate from Escherichia coli, pH 7.5, 37°C); Escherichia coli [Pleiss 2000]
- 0.0014 mM for tRNAAla; Bombyx mori [Nishio 1984]
- 0.0015 mM for tRNAAla (pH 7.6, 37°C, recombinant His-tagged enzyme); Escherichia coli [Barends 2000]
- 0.0019 mM for tRNAPhe(17) (tRNAPhe mutant tRNAPhe(17), pH 7.5, 37°C); Escherichia coli [Pleiss 2000]
- 0.0021 mM for tRNAPhe (native dual specific tRNAPhe derivative substrate from Saccharomyces cerevisiae, pH 7.5, 37°C); Escherichia coli [Pleiss 2000]
- 0.0024 mM for tRNAAla (wild-type AlaRS, aminoacylation); Escherichia coli [Filley 1993]
- 0.0031 mM for tRNAPhe(38) (tRNAPhe mutant tRNAPhe(38), pH 7.5, 37°C); Escherichia coli [Pleiss 2000]
- 0.017 mM for tRNAPhe(57) (tRNAPhe mutant tRNAPhe(57), pH 7.5, 37°C); Escherichia coli [Pleiss 2000]
- 0.022 mM for tRNAAla (mutant AlaRS(K73Q), aminoacylation); Escherichia coli [Filley 1993]
- 0.023 mM for tRNA (mutant AlaRS(K73E), aminoacylation); Escherichia coli [Filley 1993]
- 0.024 mM for tmRNA (pH 7.6, 37°C, recombinant His-tagged enzyme); Escherichia coli [Barends 2000]
- 0.028 mM for tRNAAla (mutant AlaR(K73A), aminoacylation); Escherichia coli [Filley 1993]
- 0.0331 mM for lipid II L-Ala (strain 159); Streptococcus pneumoniae [De Pascale 2008]
- 0.04 mM for lipid II L-Ala (strain Pn16); Streptococcus pneumoniae [De Pascale 2008]
- 0.05 mM for L-alanine (wild-type, 22°C, pH 8.0); Escherichia coli [Guo 2009]
- 0.067 mM for ATP; Saccharomyces cerevisiae [Kern 1981]
- 0.083 mM for ATP (wild-type enzyme); Escherichia coli [Wu 1994]
- 0.095 mM for ATP (Cys665Ser mtant); Escherichia coli [Wu 1994]
- 0.12 mM for ATP (Cys412Ser mutant); Escherichia coli [Wu 1994]
- 0.125 mM for lipid II L-Ser (strain Pn16); Streptococcus pneumoniae [De Pascale 2008]
- 0.14 mM for ATP (wild-type AlaRS and mutant AlaRS(K73E), AlaRS(K73Q), ATP-diphosphate exchange); Escherichia coli [Filley 1993]
- 0.146 mM for lipid II L-Ser (strain 159); Streptococcus pneumoniae [De Pascale 2008]
- 0.18 mM for ATP (Cys76Ser mutant); Escherichia coli [Wu 1994]
- 0.2 mM for ATP (mutant AlaRS(K73A), ATP-diphosphate exchange); Escherichia coli [Filley 1993]
- 0.21 mM for ATP (Cys290Ser mutant); Escherichia coli [Wu 1994]
- 0.23 mM for alanine (Cys665Ser mutant); Escherichia coli [Wu 1994]
- 0.3 mM for alanine (wild-type AlaRS and mutant AlaRS(K73Q), ATP-diphosphate exchange); Escherichia coli [Filley 1993]
- 0.3 mM for ATP; Bombyx mori [Nishio 1984]
- 0.31 mM for alanine (mutant AlaRS(K73A), ATP-diphosphate exchange); Escherichia coli [Filley 1993]
- 0.33 mM for alanine (mutant Cys76Ser); Escherichia coli [Wu 1994]
- 0.34 mM for alanine; Bombyx mori [Dignam 1984]
- 0.34 mM for alanine (wild-type); Escherichia coli [Wu 1994]
- 0.47 mM for alanine (Cys412Ser mutant); Escherichia coli [Wu 1994]
- 0.5 mM for alanine (Cys290Ser mutant); Escherichia coli [Wu 1994]
- 0.8 mM for L-alanine; Bombyx mori [Nishio 1984]
- 1 mM for alanine; Saccharomyces cerevisiae [Kern 1981]
- 1.41 mM for alanine (mutant AlaRS(K73E), ATP-diphosphate exchange); Escherichia coli [Filley 1993]
- 1.7 mM for ATP; Bombyx mori [Dignam 1984]
- 178 mM for L-alanine (mutant D235N, 22°C, pH 8.0); Escherichia coli [Guo 2009]
- 26 mM for glycine (wild-type, 22°C, pH 8.0); Escherichia coli [Guo 2009]
- 31 mM for L-serine (wild-type, 22°C, pH 8.0); Escherichia coli [Guo 2009]
- 42 mM for glycine (mutant D235N, 22°C, pH 8.0); Escherichia coli [Guo 2009]
- 493 mM for glycine (mutant D235A, 22°C, pH 8.0); Escherichia coli [Guo 2009]
- 502 mM for L-alanine (mutant D235A, 22°C, pH 8.0); Escherichia coli [Guo 2009]
- 58 mM for L-serine (mutant D235N, 22°C, pH 8.0); Escherichia coli [Guo 2009]
- 600 mM for L-serine (above 600, mutant D235A, 22°C, pH 8.0); Escherichia coli [Guo 2009]
- 70 mM for L-serine (mutant G237A, 22°C, pH 8.0); Escherichia coli [Guo 2009]
- 73 mM for L-alanine (mutant G237A, 22°C, pH 8.0); Escherichia coli [Guo 2009]
- 88 mM for glycine (mutant G237A, 22°C, pH 8.0); Escherichia coli [Guo 2009]

kcat:
- 0.0028 s-1 for L-serine (mutant G237A, 22°C, pH 8.0); Escherichia coli [Guo 2009]
- 0.0035 s-1 for glycine (mutant D235A, 22°C, pH 8.0); Escherichia coli [Guo 2009]
- 0.0046 s-1 for L-serine (mutant D235N, 22°C, pH 8.0); Escherichia coli [Guo 2009]
- 0.0058 s-1 for glycine (mutant D235N, 22°C, pH 8.0); Escherichia coli [Guo 2009]
- 0.0074 s-1 for L-alanine (mutant D235N, 22°C, pH 8.0); Escherichia coli [Guo 2009]
- 0.0166 s-1 for lipid II L-Ser (strain 159); Streptococcus pneumoniae [De Pascale 2008]
- 0.0166 s-1 for lipid II L-Ser (strain Pn16); Streptococcus pneumoniae [De Pascale 2008]
- 0.043 s-1 for tmRNA (pH 7.6, 37°C, 0.001 mg recombinant His-tagged enzyme); Escherichia coli [Barends 2000]
- 0.0635 s-1 for lipid II L-Ala (strain Pn16); Streptococcus pneumoniae [De Pascale 2008]
- 0.069 s-1 for L-alanine (mutant D235A, 22°C, pH 8.0); Escherichia coli [Guo 2009]
- 0.071 s-1 for lipid II L-Ala (strain 159); Streptococcus pneumoniae [De Pascale 2008]
- 0.1 s-1 for tmRNA (pH 7.6, 50°C); Thermus thermophilus [Stepanov 2003]
- 0.12 s-1 for tRNAPhe(57) (tRNAPhe mutant tRNAPhe(57), pH 7.5, 37°C); Escherichia coli [Pleiss 2000]
- 0.19 s-1 for tRNAAla (mutant substrate from Escherichia coli, pH 7.5, 37°C); Escherichia coli [Pleiss 2000]
- 0.2 s-1 for tRNAAla (pH 7.6, 37°C, 0.00025 mg recombinant His-tagged enzyme); Escherichia coli [Barends 2000]
- 0.24 s-1 for tRNAAla (mutant AlaRS(K73E), aminoacylation); Escherichia coli [Filley 1993]
- 0.25 s-1 for tRNAPhe (native dual specific tRNAPhe substrate from Saccharomyces cerevisiae, pH 7.5, 37°C); Escherichia coli [Pleiss 2000]
- 0.25 s-1 for tRNAPhe(17) (tRNAPhe mutant tRNAPhe(17), pH 7.5, 37°C); Escherichia coli [Pleiss 2000]
- 0.44 s-1 for tRNAAla (wild-type substrate from Escherichia coli, pH 7.5, 37°C); Escherichia coli [Pleiss 2000]
- 0.46 s-1 for tRNAPhe(38) (tRNAPhe mutant tRNAPhe(38), pH 7.5, 37°C); Escherichia coli [Pleiss 2000]
- 1.2 s-1 for L-alanine (wild-type, 22°C, pH 8.0); Escherichia coli [Guo 2009]
- 1.4 s-1 for L-alanine (mutant G237A, 22°C, pH 8.0); Escherichia coli [Guo 2009]
- 1.4 s-1 for tRNAAla (mutant AlaRS(K73A), aminoacylation); Escherichia coli [Filley 1993]
- 1.5 s-1 for tRNAAla (AlaRS, aminoacylation); Escherichia coli [Filley 1993]
- 1.6 s-1 for glycine (mutant G237A, 22°C, pH 8.0); Escherichia coli [Guo 2009]
- 1.7 s-1 for tRNAAla (mutant AlaRS(K73Q), ATP-diphosphate exchange); Escherichia coli [Filley 1993]
- 110 s-1 for ATP (Cys290Ser mutant); Escherichia coli [Wu 1994]
- 120 s-1 for ATP (AlaRS(K73A), ATP-diphosphate exchange); Escherichia coli [Filley 1993]
- 120 s-1 for ATP (Cys76Ser mutant); Escherichia coli [Wu 1994]
- 2 s-1 for tRNAAla; Escherichia coli [Zhang 2006]
- 2.2 s-1 for tRNAAla (pH 7.6, 50°C); Thermus thermophilus [Stepanov 2003]
- 2.4 s-1 for L-serine (wild-type, 22°C, pH 8.0); Escherichia coli [Guo 2009]
- 3.7 s-1 for glycine (wild-type, 22°C, pH 8.0); Escherichia coli [Guo 2009]
- 79 s-1 for ATP (Cys412Ser mutant); Escherichia coli [Wu 1994]
- 82 s-1 for ATP (mutant AlaRS(K73Q), ATP-diphosphate exchange); Escherichia coli [Filley 1993]
- 84 s-1 for ATP (wild-type); Escherichia coli [Wu 1994]
- 89 s-1 for ATP (AlaRS, ATP-diphosphate exchange); Escherichia coli [Filley 1993]
- 89 s-1 for ATP (Cys665Ser mutant); Escherichia coli [Wu 1994]

Enzyme: EC 6.1.1.7: alanine-tRNA ligase.
Class: Ligases > Forming carbon-oxygen bonds > Ligases forming aminoacyl-tRNA and related compounds
Synonyms: AARS2, Ala-tRNA synthetase, Alanine transfer RNA synthetase, Alanine translase, Alanine tRNA synthetase, Alanine--tRNA ligase, Alanine-transfer RNA ligase, alanine-tRNA ligase, alanyl tRNA ligase, Alanyl-transfer ribonucleate synthetase, Alanyl-transfer ribonucleic acid synthetase, Alanyl-transfer RNA synthetase, alanyl-tRNA ligase, alanyl-tRNA synthase, Alanyl-tRNA synthetase, AlaRS, More, MurM, MurN, Synthase, alanyl-transfer ribonucleate
BRENDA pathways: alanine metabolism
KEGG pathways: Aminoacyl-tRNA biosynthesis
MetaCyc pathways: tRNA charging
Protein:
- Saccharomyces cerevisiae, Saccharomyces cerevisiae alphaS288C, Bos taurus, Bombyx mori, Escherichia coli, Rattus norvegicus, Sus scrofa, Thermus thermophilus, Thermus thermophilus HB8 / ATCC 27634 / DSM 579, Drosophila melanogaster, Archaeoglobus fulgidus, Bizionia argentinensis, Bizionia argentinensis JUB59 [Bhanot 1974, Walker 1983, Dignam 1984, Sood 1996, Shiba 1995, Holley 1959, Webster 1961, Hilderman 1977, Kern 1981, Chen 1984, Nishio 1984, Stepanov 2003, Tang 2004, Lovato 2004, Fukunaga 2007, Zhang 2006, Gundllapalli 2008, Chong 2008, Beebe 2008, Pasman 2011, Dignam 2011, Smal 2013, Banerjee 2014]
- K12 strain KL386 that carries the gene on a recombinant pBR322 plasmid; Escherichia coli [Putney 1981]
- expression in Pichia sp.; Homo sapiens [Shiba 1995]
- gene cdc64; Saccharomyces cerevisiae [Wrobel 1999]
- mitochondrial and cytoplasmic isozymes encoded by a single nuclear gene ALA1; Saccharomyces cerevisiae [Huang 2006]
- overproducing strain; Escherichia coli, Escherichia coli overproducing [Schimmel 1990]
- purified recombinant His-tagged enzyme; Escherichia coli [Barends 2000, Pleiss 2000]
- recombinant wild-type from overexpression in Escherichia coli; Escherichia coli [Sood 1999]
- strains 159, Pn16; Streptococcus pneumoniae [De Pascale 2008]
- wild-type and mutant enzymes with replacement of Lys73 with Gln, Asn, Ala or Glu; Escherichia coli [Filley 1993]
- wild-type and mutant enzymes with replacement ofcysteine residues, Cys76Ser, Cys290Ser, Cys412Ser, Cys665Ser; Escherichia coli [Wu 1994]
- Aars1 (Q8CFX8); Mesocricetus auratus [Wang 2004]
- AARS2 (Q5JTZ9); Homo sapiens [Goetz 2011, Euro 2015, Sun 2016]
- ALA1 (A7TPK2), ALA1 (A7TRK4) (ALA1 (A7TPK2): i.e. Kluyveromyces polysporus; ALA1 (A7TRK4): i.e. Kluyveromyces polysporus); Vanderwaltozyma polyspora, Vanderwaltozyma polyspora ATCC 22028 / DSM 70294 [Chang 2015]
- ALA1 (P40825); Saccharomyces cerevisiae [Chang 2015]
- AlaRS-m (Q9VRJ1) (gene alaS is nuclear-encoded, mitochondrial isozyme); Drosophila melanogaster [Chihade 2000]
- alaS (G2EA49) (isolated from surface seawater in Antarctica); Bizionia argentinensis, Bizionia argentinensis JUB59 [Smal 2014]
- alaS (O28029); Archaeoglobus fulgidus [Naganuma 2009]
- alaS (O58035); Pyrococcus horikoshii [Sokabe 2009]
- alaS (O67323); Aquifex aeolicus [Swairjo 2004, Swairjo 2005]
- alaS (P00957); Escherichia coli [Guo 2009, Banerjee 2015]
- alaS (P74941) (overproduced in Escherichia coli); Thermus thermophilus, Thermus thermophilus HB8 / ATCC 27634 / DSM 579 [Lechler 1997]
- alaS (Q54Y20) (gene alaS); Dictyostelium discoideum [Chihade 2000]
- alaXS (O58307) (strain OT3, gene PH0574); Pyrococcus horikoshii, Pyrococcus horikoshii OT-3 [Ishijima 2006]
- Q9U022; Giardia intestinalis [Chihade 2000]
- TPHA0H02750 (G8BWM7), TPHA0N00450 (G8C0Z7); Tetrapisispora phaffii [Chang 2015]

References:
[Bhanot 1974] Bhanot, O.S.; Kucan, Z.; Aoyagi, S.; Lee, F.C.; Chambers, R.W. Purification of tyrosine:tRNA ligase, valine:tRNA ligase, alanine:tRNA ligase, and isoleucine:tRNA ligase from Saccharomyces cerevisiae alphaS288C (1974), Methods Enzymol., 29E, 547-576.
[Walker 1983] Walker, E.J.; Treacy, G.B.; Jeffrey, P.D. Molecular weights of mitochondrial and cytoplasmic aminoacyl-tRNA synthetases of beef liver and their complexes (1983), Biochemistry, 22, 1934-1941.
[Dignam 1984] Dignam, S.S.; Dignam, J.D. Glycyl- and alanyl-tRNA synthetases from Bombyx mori. Purification and properties (1984), J. Biol. Chem., 259, 4043-4048.
[Lechler 1997] Lechler, A.; Martin, A.; Zuleeg, T.; Limmer, S.; Kreutzer, R. A biologically active 53 kDa fragment of overproduced alanyl-tRNA synthetase from Thermus thermophilus HB8 specifically interacts with tRNAAla acceptor helix (1997), Nucleic Acids Res., 25, 2737-2744.
[Schimmel 1990] Schimmel, P. Alanine transfer synthetase. Structure-function relationships and molecular recognition of transfer RNA (1990), Adv. Enzymol. Relat. Areas Mol. Biol., 63, 233-270.
[Sood 1996] Sood, S.M.; Slattery, C.W.; Filley, S.J.; Wu, M.X.; Hill, K.A. Further characterization of Escherichia coli alanyl-tRNA synthetase (1996), Arch. Biochem. Biophys., 328, 295-301.
[Shiba 1995] Shiba, K.; Ripmaster, T.; Suzuki, N.; Nichols, R.; Plotz, P.; Noda, T.; Schimmel, P. Human alanyl-tRNA synthetase. Conservation in evolution of catalytic core and microhelix recognition (1995), Biochemistry, 34, 10340-10349.
[Filley 1993] Filley, S.J.; Hill, K.A.W. Amino acid substitutions at position 73 in motif 2 of Escherichia coli alanyl-tRNA synthetase (1993), Arch. Biochem. Biophys., 307, 46-51.
[Wu 1994] Wu, M.X.; Filley, S.J.; Xiong, J.; Lee, J.J.; Hill, K.A.W. A cysteine in the C-terminal region of alanyl-tRNA synthetase is important for aminoacylation activity (1994), Biochemistry, 33, 12260-12266.
[Holley 1959] Holley, R.W.; Goldstein, J. An alanine-dependent, ribonuclease-inhibited conversion of adenosine 5'-phosphate to adenosine triphosphate (1959), J. Biol. Chem., 234, 1765-1768.
[Webster 1961] Webster, G.C. Isolation of an alanine-activating enzyme from pig liver (1961), Biochim. Biophys. Acta, 49, 141-152.
[Hilderman 1977] Hilderman, R.H. Isolation of an activator macromolecule for alanyl-tRNA synthetase from rat liver (1977), Biochem. Biophys. Res. Commun., 77, 509-517.
[Putney 1981] Putney, S.D.; Sauer, R.T.; Schimmmel, P.R. Purification and properties of alanine tRNA synthetase from Escherichia coli (1981), J. Biol. Chem., 256, 198-204.
[Kern 1981] Kern, D.; Giege, R.; Ebel, J.P. Purification and some properties of alanyl- and leucyl-tRNA synthetases from baker's yeast (1981), Biochim. Biophys. Acta, 653, 83-90.
[Chen 1984] Chen, Z.Q.; Park Kim, J.J.; Lai, C.S.; Mehler, A.H. Reactions of the sulfhydryl groups of alanyl-tRNA synthetase (1984), Arch. Biochem. Biophys., 233, 611-616.
[Nishio 1984] Nishio, K.; Kawakami, M. Purification and properties of alanyl-tRNA synthetase from Bombyx mori. A monomeric enzyme (1984), J. Biochem., 96, 1867-1874.
[Sood 1999] Sood, S.M.; Wu, M.X.; Hill, K.A.; Slattery, C.W. Characterization of zinc-depleted alanyl-tRNA synthetase from Escherichia coli: role of zinc (1999), Arch. Biochem. Biophys., 368, 380-384.
[Barends 2000] Barends, S.; Wower, J.; Kraal, B. kinetic parameters for tmRNA binding to alanyl-tRNA synthetase and elongation factor Tu from Escherichia coli (2000), Biochemistry, 39, 2652-2658.
[Pleiss 2000] Pleiss, J.A.; Wolfson, A.D.; Uhlenbeck, O.C. Mapping contacts between Escherichia coli alanyl tRNA synthetase and 2' hydroxyls using a complete tRNA molecule (2000), Biochemistry, 39, 8250-8258.
[Stepanov 2003] Stepanov, V.G.; Nyborg, J. tmRNA from Thermus thermophilus. Interaction with alanyl-tRNA synthetase and elongation factor Tu (2003), Eur. J. Biochem., 270, 463-475.
[Wrobel 1999] Wrobel, C.; Schmidt, E.V.; Polymenis, M. CDC64 encodes cytoplasmic alanyl-tRNA synthetase, Ala1p, of Saccharomyces cerevisiae (1999), J. Bacteriol., 181, 7618-7620.
[Chihade 2000] Chihade, J.W.; Brown, J.R.; Schimmel, P.R.; De Pouplana, L.R. Origin of mitochondria in relation to evolutionary history of eukaryotic alanyl-tRNA synthetase (2000), Proc. Natl. Acad. Sci. USA, 97, 12153-12157.
[Wang 2004] Wang, Y.; Sekiguchi, T.; Noguchi, E.; Nishimoto, T. A hamster temperature-sensitive alanyl-tRNA synthetase mutant causes degradation of cell-cycle related proteins and apoptosis (2004), J. Biochem., 135, 7-16.
[Tang 2004] Tang, H.L.; Yeh, L.S.; Chen, N.K.; Ripmaster, T.; Schimmel, P.; Wang, C.C. Translation of a yeast mitochondrial tRNA synthetase initiated at redundant non-AUG codons (2004), J. Biol. Chem., 279, 49656-49663.
[Swairjo 2004] Swairjo, M.A.; Otero, F.J.; Yang, X.L.; Lovato, M.A.; Skene, R.J.; McRee, D.E.; Ribas de Pouplana, L.; Schimmel, P. Alanyl-tRNA synthetase crystal structure and design for acceptor-stem recognition (2004), Mol. Cell, 13, 829-841.
[Lovato 2004] Lovato, M.A.; Swairjo, M.A.; Schimmel, P. Positional recognition of a tRNA determinant dependent on a peptide insertion (2004), Mol. Cell, 13, 843-851.
[Swairjo 2005] Swairjo, M.A.; Schimmel, P.R. Breaking sieve for steric exclusion of a noncognate amino acid from active site of a tRNA synthetase (2005), Proc. Natl. Acad. Sci. USA, 102, 988-993.
[Fukunaga 2007] Fukunaga, R.; Yokoyama, S. Crystallization and preliminary X-ray crystallographic study of alanyl-tRNA synthetase from the archaeon Archaeoglobus fulgidus (2007), Acta Crystallogr. Sect. F, 63, 224-228.
[Zhang 2006] Zhang, C.M.; Perona, J.J.; Ryu, K.; Francklyn, C.; Hou, Y.M. Distinct kinetic mechanisms of the two classes of aminoacyl-tRNA synthetases (2006), J. Mol. Biol., 361, 300-311.
[Huang 2006] Huang, H.Y.; Tang, H.L.; Chao, H.Y.; Yeh, L.S.; Wang, C.C. An unusual pattern of protein expression and localization of yeast alanyl-tRNA synthetase isoforms (2006), Mol. Microbiol., 60, 189-198.
[Ishijima 2006] Ishijima, J.; Uchida, Y.; Kuroishi, C.; Tuzuki, C.; Takahashi, N.; Okazaki, N.; Yutani, K.; Miyano, M. Crystal structure of alanyl-tRNA synthetase editing-domain homolog (PH0574) from a hyperthermophile, Pyrococcus horikoshii OT3 at 1.45 A resolution (2006), Proteins, 62, 1133-1137.
[Gundllapalli 2008] Gundllapalli, S.; Ambrogelly, A.; Umehara, T.; Li, D.; Polycarpo, C.; Soell, D. Misacylation of pyrrolysine tRNA in vitro and in vivo (2008), FEBS Lett., 582, 3353-3358.
[Chong 2008] Chong, Y.E.; Yang, X.L.; Schimmel, P. Natural homolog of tRNA synthetase editing domain rescues conditional lethality caused by mistranslation (2008), J. Biol. Chem., 283, 30073-30078.
[De Pascale 2008] De Pascale, G.; Lloyd, A.J.; Schouten, J.A.; Gilbey, A.M.; Roper, D.I.; Dowson, C.G.; Bugg, T.D. Kinetic characterisation of lipid II-Ala:alanyl tRNA ligase (MurN) from Streptococcus pneumoniae using semi-synthetic aminoacyl-lipid II substrates (2008), J. Biol. Chem., 283, 34571-34579.
[Beebe 2008] Beebe, K.; Mock, M.; Merriman, E.; Schimmel, P. Distinct domains of tRNA synthetase recognize the same base pair (2008), Nature, 451, 90-93.
[Guo 2009] Guo, M.; Chong, Y.E.; Shapiro, R.; Beebe, K.; Yang, X.L.; Schimmel, P. Paradox of mistranslation of serine for alanine caused by AlaRS recognition dilemma (2009), Nature, 462, 808-812.
[Sokabe 2009] Sokabe, M.; Ose, T.; Nakamura, A.; Tokunaga, K.; Nureki, O.; Yao, M.; Tanaka, I. The structure of alanyl-tRNA synthetase with editing domain (2009), Proc. Natl. Acad. Sci. USA, 106, 11028-11033.
[Naganuma 2009] Naganuma, M.; Sekine, S.; Fukunaga, R.; Yokoyama, S. Unique protein architecture of alanyl-tRNA synthetase for aminoacylation, editing, and dimerization (2009), Proc. Natl. Acad. Sci. USA, 106, 8489-8494.
[Pasman 2011] Pasman, Z.; Robey-Bond, S.; Mirando, A.C.; Smith, G.J.; Lague, A.; Francklyn, C.S. Substrate specificity and catalysis by the editing active site of alanyl-tRNA synthetase from Escherichia coli (2011), Biochemistry, 50, 1474-1482.
[Goetz 2011] Goetz, A.; Tyynismaa, H.; Euro, L.; Ellonen, P.; Hyoetylaeinen, T.; Ojala, T.; Haemaelaeinen, R.H.; Tommiska, J.; Raivio, T.; Oresic, M.; Karikoski, R.; Tammela, O.; Simola, K.O.; Paetau, A.; Tyni, T.; Suomalainen, A. Exome sequencing identifies mitochondrial alanyl-tRNA synthetase mutations in infantile mitochondrial cardiomyopathy (2011), Am. J. Hum. Genet., 88, 635-642.
[Dignam 2011] Dignam, J.D.; Guo, J.; Griffith, W.P.; Garbett, N.C.; Holloway, A.; Mueser, T. Allosteric interaction of nucleotides and tRNA(Ala) with E. coli alanyl-tRNA synthetase (2011), Biochemistry, 50, 9886-9900.
[Smal 2013] Smal, C.; Zanzoni, S.; DOnofrio, M.; Molinari, H.; Cicero, D.O.; Assfalg, M. 1H, 15N and 13C chemical shift assignments of the C-Ala domain of the alanyl-tRNA synthetase of the psychrophilic bacterium Bizionia argentinensis sp. nov (2013), Biomol. NMR Assign., 8, 415-418.
[Banerjee 2014] Banerjee, B.; Banerjee, R. Guanidine hydrochloride mediated denaturation of E. coli alanyl-tRNA Synthetase: identification of an inactive dimeric intermediate (2014), Protein J., 33, 119-127.
[Smal 2014] Smal, C.; Zanzoni, S.; D'Onofrio, M.; Molinari, H.; Cicero, D.; Assfalg, M. 1H, 15N and 13C chemical shift assignments of the C-Ala domain of the alanyl-tRNA synthetase of the psychrophilic bacterium Bizionia argentinensis sp. nov (2014), Biomol. NMR Assign., 8, 415-418 .
[Euro 2015] Euro, L.; Konovalova, S.; Asin-Cayuela, J.; Tulinius, M.; Griffin, H.; Horvath, R.; Taylor, R.W.; Chinnery, P.F.; Schara, U.; Thorburn, D.R.; Suomalainen, A.; Chihade, J.; Tyynismaa, H. Structural modeling of tissue-specific mitochondrial alanyl-tRNA synthetase (AARS2) defects predicts differential effects on aminoacylation (2015), Front. Genet., 6, 21 .
[Banerjee 2015] Banerjee, B.; Banerjee, R. Urea unfolding study of E. coli alanyl-tRNA synthetase and its monomeric variants proves the role of C-terminal domain in stability (2015), J. Amino Acids, 2015, 805681 .
[Chang 2015] Chang, C.P.; Chang, C.Y.; Lee, Y.H.; Lin, Y.S.; Wang, C.C. Divergent alanyl-tRNA synthetase genes of Vanderwaltozyma polyspora descended from a common ancestor through whole-genome duplication followed by asymmetric evolution (2015), Mol. Cell. Biol., 35, 2242-2253 .
[Sun 2016] Sun, L.; Song, Y.; Blocquel, D.; Yang, X.L.; Schimmel, P. Two crystal structures reveal design for repurposing the C-Ala domain of human AlaRS (2016), Proc. Natl. Acad. Sci. USA, 113, 14300-14305 .